Glycolate biosynthesis in Xylella fastidiosa (strain Temecula1 / ATCC 700964)

Class: Organic acid metabolism

Sub-pathway: glycolate from 2-phosphoglycolate
Step 1 of 1: Phosphoglycolate phosphatase, gene gph (PD_1487), UniProt Q87BG6, EC 3.1.3.18
  2-phosphoglycolate + H2O = glycolate + phosphate [RHEA:14369]
  Cofactors: Mg(2+)
  Function: Specifically catalyzes the dephosphorylation of 2-phosphoglycolate. Is involved in the dissimilation of the intracellular 2-phosphoglycolate formed during the DNA repair of 3'-phosphoglycolate ends, a major class of DNA lesions induced by oxidative stress.
  Evidence for the pathway: by sequence model
